Organism: Caenorhabditis elegans

Steps in order:

1. Phosphorylation reaction
MEK-2 → MEK-2_p {phosphorylated}
Compartment: cytosol
Catalysed by: LIN-45_act [extrinsic component of cytoplasmic side of plasma membrane]
References, PMID: 18050474
Next: step 2

2. Phosphorylation reaction
MPK-1 → MPK-1_p {phosphorylated}
Compartment: cytosol
Catalysed by: MEK-2_p {phosphorylated}
References, PMID: 18050474
Next: step 3

3. Translocation
MPK-1_p {phosphorylated} [cytosol] → MPK-1_p {phosphorylated} [nucleus]
References, PMID: 18050474
Next: step 4

4. Phosphorylation reaction
LIN-1 → LIN-1_p {phosphorylated}
Compartment: nucleus
Catalysed by: MPK-1_p {phosphorylated}
References, PMID: 17466968, 18050474

Participating genes (3): lin-45, mek-2, mpk-1
Homo sapiens genes: Q965J5

Name of the pathway: ERK cascade ( EGF signaling pathway Diagram )
INOH (Pathway Commons 12) MI0035376

References, PMID: 18050474